# SLIT1
Type: protein
Organism: Homo sapiens
Identifier: O75093
Protein name: Slit homolog 1 protein

Curated causal relations that act on it:
- NFIA (Nuclear factor 1 A-type) up-regulates the quantity of SLIT1 by transcriptional regulation.
  Evidence (PMID 31838646; Mus musculus): For example, within the NFI targetome, we identified 6 collagen genes, 13 genes encoding potassium channel or glutamate receptor subunits and a range of factors related to axon guidance (e.g. Slit1, Robo1, Epha4, Epha5, Epha8)
- NFIB (Nuclear factor 1 B-type) up-regulates the quantity of SLIT1 by transcriptional regulation.
  Evidence (PMID 31838646; Mus musculus): For example, within the NFI targetome, we identified 6 collagen genes, 13 genes encoding potassium channel or glutamate receptor subunits and a range of factors related to axon guidance (e.g. Slit1, Robo1, Epha4, Epha5, Epha8)
- NFIX (Nuclear factor 1 X-type) up-regulates the quantity of SLIT1 by transcriptional regulation.
  Evidence (PMID 31838646; Mus musculus): For example, within the NFI targetome, we identified 6 collagen genes, 13 genes encoding potassium channel or glutamate receptor subunits and a range of factors related to axon guidance (e.g. Slit1, Robo1, Epha4, Epha5, Epha8)